diazoxon
Bos taurus, Comparative Toxicogenomics Database, MeSH C000912

Diazoxon results in decreased activity of protein:
- ACHE (PMID 21972196)
- CEL (PMID 16449251)

Interactions in context:
- Pyridostigmine Bromide inhibits the reaction [diazoxon results in decreased activity of ACHE protein] (PMID 21972196)
